Protein: cmk2
Species: Schizosaccharomyces pombe
Database: Gene Ontology annotations (PomBase)
Regulator gene: SPAC23A1.06c, MAPK-activated protein kinase Cmk2

Targets (1):
- cmk2 (SPAC23A1.06c), MAPK-activated protein kinase Cmk2: target of protein kinase activity, direct assay, PMID 12135745
